MNXR199561: 2-dehydro-3-deoxy-L-rhamnonate dehydrogenase (NAD(+))

Reaction: NADH + H(+) + 5-hydroxy-2,4-dioxopentanoate = 2-dehydro-3-deoxy-L-arabinonate + NAD(+)
Mass and charge balanced.
Compounds:
- NADH (MNXM10; chebi:57945), C21H27N7O14P2, charge -2, SMILES NC(=O)C1=CN([C@@H]2O[C@H](COP(=O)([O-])OP(=O)([O-])OC[C@H]3O[C@@H](N4C=NC5=C4N=CN=C5N)[C@H](O)[C@@H]3O)[C@@H](O)[C@H]2O)C=CC1
- H(+) (MNXM1; mnx:PROTON), H, charge 1, SMILES [H+]
- 5-hydroxy-2,4-dioxopentanoate (MNXM6923; chebi:86001), C5H5O5, charge -1, SMILES O=C(CO)CC(=O)C(=O)[O-]
- 2-dehydro-3-deoxy-L-arabinonate (MNXM727326; chebi:35173), C5H7O5, charge -1, SMILES O=C([O-])C(=O)C[C@@H](O)CO
- NAD(+) (MNXM8; chebi:57540), C21H26N7O14P2, charge -1, SMILES NC(=O)C1=CC=C[N+]([C@@H]2O[C@H](COP(=O)([O-])OP(=O)([O-])OC[C@H]3O[C@@H](N4C=NC5=C4N=CN=C5N)[C@H](O)[C@@H]3O)[C@@H](O)[C@H]2O)=C1
EC numbers: 1.1.1.401 (2-dehydro-3-deoxy-L-rhamnonate dehydrogenase (NAD(+)))

The same reaction in each source database:
- MetaCyc RXN-22814: 2-dehydro-3-deoxy-L-pentonate + NAD+ => 5-hydroxy-2,4-dioxopentanoate + NADH + H+
